Reaction: Na(+) [side 1] + phenyl acetate [side 1] = Na(+) [side 2] + phenyl acetate [side 2]
Mass and charge balanced. Transport between compartments.
Compounds:
- Na(+) (MNXM27; chebi:29101), Na, charge 1, SMILES [Na+]
- phenyl acetate (MNXM737266; chebi:8082), C8H8O2, charge 0, SMILES CC(=O)OC1=CC=CC=C1

The same reaction in each source database:
- ModelSEED: PACT [outside] + Na+ [outside] = PACT [inside] + Na+ [inside]

Names: Phenylacetic acid transport via sodium symport. MSF; PACt3

Source identifiers: ModelSEED rxn12775
MetaNetX MNXR145891
